tyloxapol
Mus musculus, Comparative Toxicogenomics Database, MeSH C016811

Tyloxapol results in decreased expression of protein:
- Atg5, Atg7, Becn1, Gclc, Ppara (PMID 36905866)

Tyloxapol results in increased expression of protein:
- Gpt, Keap1, Sqstm1, Srebf1 (PMID 36905866)

Tyloxapol results in increased expression of mRNA:
- Il6, Tnf, Vegfa (PMID 37076581)

Tyloxapol results in decreased expression of mRNA:
- Alb (PMID 37076581)

Tyloxapol results in increased lipidation of protein:
- Map1lc3b (PMID 36905866)

Interactions in context:
- Fenofibrate inhibits the reaction [tyloxapol results in decreased expression of ALB mRNA] (PMID 37076581)
- ferulic acid inhibits the reaction [tyloxapol results in decreased expression of ALB mRNA] (PMID 37076581)
- naringenin inhibits the reaction [tyloxapol results in decreased expression of ALB mRNA] (PMID 37076581)
- Escin inhibits the reaction [tyloxapol results in decreased expression of ATG5 protein] (PMID 36905866)
- Escin inhibits the reaction [tyloxapol results in decreased expression of ATG7 protein] (PMID 36905866)
- Fenofibrate inhibits the reaction [tyloxapol results in decreased expression of ATG7 protein] (PMID 36905866)
- Escin inhibits the reaction [tyloxapol results in decreased expression of BECN1 protein] (PMID 36905866)
- Fenofibrate inhibits the reaction [tyloxapol results in decreased expression of BECN1 protein] (PMID 36905866)
- Escin inhibits the reaction [tyloxapol results in decreased expression of GCLC protein] (PMID 36905866)
- Fenofibrate inhibits the reaction [tyloxapol results in decreased expression of GCLC protein] (PMID 36905866)
- Escin inhibits the reaction [tyloxapol results in increased expression of GPT protein] (PMID 36905866)
- Fenofibrate inhibits the reaction [tyloxapol results in increased expression of GPT protein] (PMID 36905866)
- Fenofibrate inhibits the reaction [tyloxapol results in increased expression of IL6 mRNA] (PMID 37076581)
- ferulic acid inhibits the reaction [tyloxapol results in increased expression of IL6 mRNA] (PMID 37076581)
- naringenin inhibits the reaction [tyloxapol results in increased expression of IL6 mRNA] (PMID 37076581)
- Escin inhibits the reaction [tyloxapol results in increased expression of KEAP1 protein] (PMID 36905866)
- Fenofibrate inhibits the reaction [tyloxapol results in increased expression of KEAP1 protein] (PMID 36905866)
- Escin inhibits the reaction [tyloxapol results in increased lipidation of MAP1LC3B protein] (PMID 36905866)
- Fenofibrate inhibits the reaction [tyloxapol results in increased lipidation of MAP1LC3B protein] (PMID 36905866)
- Escin inhibits the reaction [tyloxapol results in decreased expression of PPARA protein] (PMID 36905866)
- Escin inhibits the reaction [tyloxapol results in increased expression of SQSTM1 protein] (PMID 36905866)
- Fenofibrate inhibits the reaction [tyloxapol results in increased expression of SQSTM1 protein] (PMID 36905866)
- Escin inhibits the reaction [tyloxapol results in increased expression of SREBF1 protein] (PMID 36905866)
- Fenofibrate inhibits the reaction [tyloxapol results in increased expression of SREBF1 protein] (PMID 36905866)
- ferulic acid inhibits the reaction [tyloxapol results in increased expression of TNF mRNA] (PMID 37076581)
- naringenin inhibits the reaction [tyloxapol results in increased expression of TNF mRNA] (PMID 37076581)
- ferulic acid inhibits the reaction [tyloxapol results in increased expression of VEGFA mRNA] (PMID 37076581)
- naringenin inhibits the reaction [tyloxapol results in increased expression of VEGFA mRNA] (PMID 37076581)

Effects on cell and tissue processes:
- Fenofibrate inhibits the reaction [[tyloxapol affects cholesterol metabolic process] which results in decreased abundance of Cholesterol, HDL], in Serum (PMID 37076581)
- Fenofibrate inhibits the reaction [[tyloxapol affects cholesterol metabolic process] which results in increased abundance of Cholesterol], in Serum (PMID 37076581)
- Fenofibrate inhibits the reaction [[tyloxapol affects cholesterol metabolic process] which results in increased abundance of Cholesterol, LDL], in Serum (PMID 37076581)
- ferulic acid inhibits the reaction [[tyloxapol affects cholesterol metabolic process] which results in decreased abundance of Cholesterol, HDL], in Serum (PMID 37076581)
- ferulic acid inhibits the reaction [[tyloxapol affects cholesterol metabolic process] which results in increased abundance of Cholesterol], in Serum (PMID 37076581)
- ferulic acid inhibits the reaction [[tyloxapol affects cholesterol metabolic process] which results in increased abundance of Cholesterol, LDL], in Serum (PMID 37076581)
- naringenin inhibits the reaction [[tyloxapol affects cholesterol metabolic process] which results in decreased abundance of Cholesterol, HDL], in Serum (PMID 37076581)
- naringenin inhibits the reaction [[tyloxapol affects cholesterol metabolic process] which results in increased abundance of Cholesterol], in Serum (PMID 37076581)
- naringenin inhibits the reaction [[tyloxapol affects cholesterol metabolic process] which results in increased abundance of Cholesterol, LDL], in Serum (PMID 37076581)
- tyloxapol affects cholesterol metabolic process, in Serum (PMID 37076581)
- [tyloxapol affects cholesterol metabolic process] which results in decreased abundance of Cholesterol, HDL, in Serum (PMID 37076581)
- [tyloxapol affects cholesterol metabolic process] which results in increased abundance of Cholesterol, in Serum (PMID 37076581)
- [tyloxapol affects cholesterol metabolic process] which results in increased abundance of Cholesterol, LDL, in Serum (PMID 37076581)
- Escin inhibits the reaction [tyloxapol results in increased lipid droplet formation], in Liver (PMID 36905866)
- Fenofibrate inhibits the reaction [tyloxapol results in increased lipid droplet formation], in Liver (PMID 36905866)
- tyloxapol results in increased lipid droplet formation, in Liver (PMID 36905866)
- Escin inhibits the reaction [[tyloxapol affects triglyceride metabolic process] which results in increased abundance of Triglycerides], in Liver (PMID 36905866)
- Fenofibrate inhibits the reaction [[tyloxapol affects triglyceride metabolic process] which results in increased abundance of Triglycerides], in Serum (PMID 37076581)
- Fenofibrate inhibits the reaction [[tyloxapol affects triglyceride metabolic process] which results in increased abundance of Triglycerides], in Liver (PMID 36905866)
- ferulic acid inhibits the reaction [[tyloxapol affects triglyceride metabolic process] which results in increased abundance of Triglycerides], in Serum (PMID 37076581)
- naringenin inhibits the reaction [[tyloxapol affects triglyceride metabolic process] which results in increased abundance of Triglycerides], in Serum (PMID 37076581)
- tyloxapol affects triglyceride metabolic process, in Serum (PMID 37076581)
- tyloxapol affects triglyceride metabolic process, in Liver (PMID 36905866)
- [tyloxapol affects triglyceride metabolic process] which results in increased abundance of Triglycerides, in Serum (PMID 37076581)
- [tyloxapol affects triglyceride metabolic process] which results in increased abundance of Triglycerides, in Liver (PMID 36905866)
- chrysin inhibits the reaction [[Methionine deficiency co-treated with Choline deficiency] inhibits the reaction [tyloxapol results in increased very-low-density lipoprotein particle]], in Serum (PMID 32220030)
- [Methionine deficiency co-treated with Choline deficiency] inhibits the reaction [tyloxapol results in increased very-low-density lipoprotein particle], in Serum (PMID 32220030)
- tyloxapol results in increased very-low-density lipoprotein particle, in Serum (PMID 32220030)
